RHEA:15481: glycine hydroxymethyltransferase (part 2 of 3)

Enzyme classification: EC 2.1.2.1, glycine hydroxymethyltransferase
Equation: (6R)-5,10-methylene-5,6,7,8-tetrahydrofolate + glycine + H2O = (6S)-5,6,7,8-tetrahydrofolate + L-serine
Participants:
- (6R)-5,10-methylene-5,6,7,8-tetrahydrofolate [(6R)-5,10-methylenetetrahydrofolate(2−)]: CHEBI:15636; formula C20H21N7O6, charge -2; SMILES Nc1nc2c(c(=O)[nH]1)N1CN(c3ccc(C(=O)N[C@@H](CCC(=O)[O-])C(=O)[O-])cc3)C[C@H]1CN2
- glycine [glycine zwitterion]: CHEBI:57305; formula C2H5NO2, charge 0; SMILES [NH3+]CC(=O)[O-]
- H2O [water]: CHEBI:15377; formula H2O, charge 0; SMILES O
- (6S)-5,6,7,8-tetrahydrofolate [(6S)-5,6,7,8-tetrahydrofolate(2−)]: CHEBI:57453; formula C19H21N7O6, charge -2; SMILES Nc1nc2c(c(=O)[nH]1)N[C@@H](CNc1ccc(C(=O)N[C@@H](CCC(=O)[O-])C(=O)[O-])cc1)CN2
- L-serine [L-serine zwitterion]: CHEBI:33384; formula C3H7NO3, charge 0; SMILES [NH3+][C@@H](CO)C(=O)[O-]
Reaction SMILES (left to right): [H][C@]12CNC3=C(C(=O)NC(N)=N3)N1CN(C1=CC=C(C(=O)N[C@@H](CCC(=O)[O-])C(=O)[O-])C=C1)C2.[NH3+]CC(=O)[O-].[H]O[H]>>NC1=NC2=C(N[C@@H](CNC3=CC=C(C(=O)N[C@@H](CCC(=O)[O-])C(=O)[O-])C=C3)CN2)C(=O)N1.[NH3+][C@@H](CO)C(=O)[O-]
Status: approved, chemically balanced.
Gene Ontology function: GO:0004372 glycine hydroxymethyltransferase activity
Cross-references: Reactome R-HSA-5694137.5; M-CSA M0147; EcoCyc GLYOHMETRANS-RXN; MetaCyc GLYOHMETRANS-RXN; KEGG R00945

- Desulforudis audaxviator (strain MP104C): glyA, Serine hydroxymethyltransferase (B1I6M4; by sequence model)
- Desulfosudis oleivorans (strain DSM 6200 / JCM 39069 / Hxd3) (Desulfococcus oleovorans): glyA, Serine hydroxymethyltransferase (A8ZTV3; by sequence model)
- Desulfotalea psychrophila (strain LSv54 / DSM 12343): glyA, Serine hydroxymethyltransferase (Q6AM21; by sequence model)
- Desulfovibrio desulfuricans (strain ATCC 27774 / DSM 6949 / MB): glyA, Serine hydroxymethyltransferase (B8J189; by sequence model)
- Dichelobacter nodosus (strain VCS1703A): glyA, Serine hydroxymethyltransferase (A5EVR7; by sequence model)
- Dictyoglomus thermophilum (strain ATCC 35947 / DSM 3960 / H-6-12): glyA, Serine hydroxymethyltransferase (B5YDB7; by sequence model)
- Dictyoglomus turgidum (strain DSM 6724 / Z-1310): glyA, Serine hydroxymethyltransferase (B8E008; by sequence model)
- Dictyostelium discoideum (Social amoeba): shmt2, Serine hydroxymethyltransferase 2 (Q54EW1; by similarity); shmt1, Serine hydroxymethyltransferase 1 (Q54Z26; by similarity)
- Edwardsiella ictaluri (strain 93-146): glyA, Serine hydroxymethyltransferase (C5BEV2; by sequence model)
- Ehrlichia canis (strain Jake): glyA, Serine hydroxymethyltransferase (Q3YRD1; by sequence model)
- Ehrlichia chaffeensis (strain ATCC CRL-10679 / Arkansas): glyA, Serine hydroxymethyltransferase (Q2GHF1; by sequence model)
- Ehrlichia ruminantium (strain Gardel): glyA, Serine hydroxymethyltransferase (Q5FG30; by sequence model)
- Ehrlichia ruminantium (strain Welgevonden): glyA, Serine hydroxymethyltransferase (Q5HAJ7; by sequence model)
- Ehrlichia sennetsu (strain ATCC VR-367 / Miyayama) (Neorickettsia sennetsu): glyA, Serine hydroxymethyltransferase (Q2GEI3; by sequence model)
- Elusimicrobium minutum (strain Pei191): glyA, Serine hydroxymethyltransferase (B2KER5; by sequence model)
- Encephalitozoon cuniculi (strain GB-M1) (Microsporidian parasite): SHMT-1, Serine hydroxymethyltransferase, cytosolic (O62585; by similarity)
- Endomicrobium trichonymphae: glyA, Serine hydroxymethyltransferase (B1GYQ9; by sequence model)
- Enterobacter sp. (strain 638): glyA, Serine hydroxymethyltransferase (A4WDC0; by sequence model)
- Enterococcus faecalis (strain ATCC 700802 / V583): glyA, Serine hydroxymethyltransferase (Q831F9; by sequence model)
- Eremothecium gossypii (strain ATCC 10895 / CBS 109.51 / FGSC 9923 / NRRL Y-1056) (Yeast) (Ashbya gossypii): SHM1, Serine hydroxymethyltransferase, mitochondrial (Q758F0); SHM2, Serine hydroxymethyltransferase, cytosolic (Q75BQ6)
- Erwinia tasmaniensis (strain DSM 17950 / CFBP 7177 / CIP 109463 / NCPPB 4357 / Et1/99): glyA, Serine hydroxymethyltransferase (B2VI25; by sequence model)
- Erythrobacter litoralis (strain HTCC2594): glyA, Serine hydroxymethyltransferase (Q2NAR9; by sequence model)
- Escherichia coli (strain 55989 / EAEC): glyA, Serine hydroxymethyltransferase (B7LDE3; by sequence model)
- Escherichia coli (strain ATCC 8739 / DSM 1576 / NBRC 3972 / NCIMB 8545 / WDCM 00012 / Crooks): glyA, Serine hydroxymethyltransferase (B1IVS6; by sequence model)
- Escherichia coli (strain K12 / DH10B): glyA, Serine hydroxymethyltransferase (B1XB26; by sequence model)
- Escherichia coli (strain K12 / MC4100 / BW2952): glyA, Serine hydroxymethyltransferase (C4ZXC6; by sequence model)
- Escherichia coli (strain SE11): glyA, Serine hydroxymethyltransferase (B6I5C4; by sequence model)
- Escherichia coli (strain SMS-3-5 / SECEC): glyA, Serine hydroxymethyltransferase (B1LNK7; by sequence model)
- Escherichia coli (strain UTI89 / UPEC): glyA, Serine hydroxymethyltransferase (Q1R8I4; by sequence model)
- Escherichia coli O127:H6 (strain E2348/69 / EPEC): glyA, Serine hydroxymethyltransferase (B7UGZ1; by sequence model)
- Escherichia coli O139:H28 (strain E24377A / ETEC): glyA, Serine hydroxymethyltransferase (A7ZPZ4; by sequence model)
- Escherichia coli O157:H7: glyA, Serine hydroxymethyltransferase (Q8XA55; by sequence model)
- Escherichia coli O157:H7 (strain EC4115 / EHEC): glyA, Serine hydroxymethyltransferase (B5Z123; by sequence model)
- Escherichia coli O17:K52:H18 (strain UMN026 / ExPEC): glyA, Serine hydroxymethyltransferase (B7N6D8; by sequence model)
- Escherichia coli O1:K1 / APEC: glyA, Serine hydroxymethyltransferase (A1AE82; by sequence model)
- Escherichia coli O45:K1 (strain S88 / ExPEC): glyA, Serine hydroxymethyltransferase (B7MIN5; by sequence model)
- Escherichia coli O6:H1 (strain CFT073 / ATCC 700928 / UPEC): glyA, Serine hydroxymethyltransferase (P0A826; by sequence model)
- Escherichia coli O6:K15:H31 (strain 536 / UPEC): glyA, Serine hydroxymethyltransferase (Q0TET8; by sequence model)
- Escherichia coli O7:K1 (strain IAI39 / ExPEC): glyA, Serine hydroxymethyltransferase (B7NRK2; by sequence model)
- Escherichia coli O8 (strain IAI1): glyA, Serine hydroxymethyltransferase (B7M8A7; by sequence model)
- Escherichia coli O81 (strain ED1a): glyA, Serine hydroxymethyltransferase (B7MYI0; by sequence model)
- Escherichia coli O9:H4 (strain HS): glyA, Serine hydroxymethyltransferase (A8A359; by sequence model)
- Exiguobacterium artemiae (strain DSM 17290 / CCUG 55495 / CIP 109462 / JCM 13490 / 255-15) (Exiguobacterium sibiricum): glyA, Serine hydroxymethyltransferase (B1YEH3; by sequence model)
- Fervidobacterium nodosum (strain ATCC 35602 / DSM 5306 / Rt17-B1): glyA, Serine hydroxymethyltransferase (A7HJ69; by sequence model)
- Finegoldia magna (strain ATCC 29328 / DSM 20472 / WAL 2508) (Peptostreptococcus magnus): glyA, Serine hydroxymethyltransferase (B0S1N3; by sequence model)
- Flaveria pringlei: Serine hydroxymethyltransferase 1, mitochondrial (P49357); Serine hydroxymethyltransferase 2, mitochondrial (P49358)
- Flavobacterium johnsoniae (strain ATCC 17061 / DSM 2064 / JCM 8514 / BCRC 14874 / CCUG 350202 / NBRC 14942 / NCIMB 11054 / UW101) (Cytophaga johnsonae): glyA, Serine hydroxymethyltransferase (A5FEF4; by sequence model)
- Flavobacterium psychrophilum (strain ATCC 49511 / DSM 21280 / CIP 103535 / JIP02/86): glyA, Serine hydroxymethyltransferase (A6GXG2; by sequence model)
- Francisella philomiragia subsp. philomiragia (strain ATCC 25017 / CCUG 19701 / FSC 153 / O#319-036): glyA, Serine hydroxymethyltransferase (B0TYH3; by sequence model)
- Francisella tularensis subsp. holarctica (strain FTNF002-00 / FTA): glyA, Serine hydroxymethyltransferase (A7NB66; by sequence model)
- Francisella tularensis subsp. holarctica (strain LVS): glyA, Serine hydroxymethyltransferase (Q2A498; by sequence model)
- Francisella tularensis subsp. holarctica (strain OSU18): glyA, Serine hydroxymethyltransferase (Q0BMN1; by sequence model)
- Francisella tularensis subsp. mediasiatica (strain FSC147): glyA, Serine hydroxymethyltransferase (B2SGE5; by sequence model)
- Francisella tularensis subsp. novicida (strain ATCC 15482 / CCUG 33449 / U112): glyA, Serine hydroxymethyltransferase (A0Q7C5; by sequence model)
- Francisella tularensis subsp. tularensis (strain FSC 198): glyA, Serine hydroxymethyltransferase (Q14GZ5; by sequence model)
- Francisella tularensis subsp. tularensis (strain SCHU S4 / Schu 4): glyA, Serine hydroxymethyltransferase (Q5NFJ3; by sequence model)
- Francisella tularensis subsp. tularensis (strain WY96-3418): glyA, Serine hydroxymethyltransferase (A4IXD7; by sequence model)
- Geobacillus kaustophilus (strain HTA426): glyA, Serine hydroxymethyltransferase (Q5KUI2; by sequence model)
- Geobacillus thermodenitrificans (strain NG80-2): glyA, Serine hydroxymethyltransferase (A4ITJ9; by sequence model)
- Geobacter metallireducens (strain ATCC 53774 / DSM 7210 / GS-15): glyA, Serine hydroxymethyltransferase (Q39V87; by sequence model)
- Geobacter sp. (strain M21): glyA, Serine hydroxymethyltransferase (C6E348; by sequence model)
- Geobacter sulfurreducens (strain ATCC 51573 / DSM 12127 / PCA): glyA, Serine hydroxymethyltransferase (Q74CR5; by sequence model)
- Geotalea daltonii (strain DSM 22248 / JCM 15807 / FRC-32) (Geobacter daltonii): glyA, Serine hydroxymethyltransferase (B9M0W5; by sequence model)
- Geotalea uraniireducens (strain Rf4) (Geobacter uraniireducens): glyA, Serine hydroxymethyltransferase (A5GF66; by sequence model)
- Gillisella ampelina (strain ATCC BAA-846 / DSM 112012 / S4) (Agrobacterium vitis): glyA, Serine hydroxymethyltransferase (B9JV74; by sequence model)
- Glaesserella parasuis serovar 5 (strain SH0165) (Haemophilus parasuis): glyA, Serine hydroxymethyltransferase (B8F407; by sequence model)
- Gloeobacter violaceus (strain ATCC 29082 / PCC 7421): glyA, Serine hydroxymethyltransferase (Q7ND67; by sequence model)
- Gloeothece citriformis (strain PCC 7424) (Cyanothece sp. (strain PCC 7424)): glyA, Serine hydroxymethyltransferase (B7KD38; by sequence model)
- Gluconobacter oxydans (strain 621H) (Gluconobacter suboxydans): glyA, Serine hydroxymethyltransferase (Q5FNK4; by sequence model)
- Granulibacter bethesdensis (strain ATCC BAA-1260 / CGDNIH1): glyA, Serine hydroxymethyltransferase (Q0BTE6; by sequence model)
- Haemophilus influenzae (strain 86-028NP): glyA, Serine hydroxymethyltransferase (Q4QM19; by sequence model)
- Haemophilus influenzae (strain ATCC 51907 / DSM 11121 / KW20 / Rd): glyA, Serine hydroxymethyltransferase (P43844; by sequence model)
- Haemophilus influenzae (strain PittEE): glyA, Serine hydroxymethyltransferase (A5UDI4; by sequence model)
- Haemophilus influenzae (strain PittGG): glyA, Serine hydroxymethyltransferase (A5UI33; by sequence model)
- Hahella chejuensis (strain KCTC 2396): glyA2, Serine hydroxymethyltransferase 2 (Q2S9R4; by sequence model); glyA1, Serine hydroxymethyltransferase 1 (Q2SFI7; by sequence model)
- Halalkalibacterium halodurans (strain ATCC BAA-125 / DSM 18197 / FERM 7344 / JCM 9153 / C-125) (Bacillus halodurans): glyA, Serine hydroxymethyltransferase (Q9K6G4; by sequence model)
- Haloarcula marismortui (strain ATCC 43049 / DSM 3752 / JCM 8966 / VKM B-1809) (Halobacterium marismortui): glyA, Serine hydroxymethyltransferase (Q5V3D7; by sequence model)
- Halobacterium salinarum (strain ATCC 29341 / DSM 671 / R1): glyA, Serine hydroxymethyltransferase (B0R5J9; by sequence model)
- Halobacterium salinarum (strain ATCC 700922 / JCM 11081 / NRC-1) (Halobacterium halobium): glyA, Serine hydroxymethyltransferase (Q9HPY5; by sequence model)
- Haloquadratum walsbyi (strain DSM 16790 / HBSQ001): glyA, Serine hydroxymethyltransferase (Q18GK0; by sequence model)
- Halorhodospira halophila (strain DSM 244 / SL1) (Ectothiorhodospira halophila (strain DSM 244 / SL1)): glyA, Serine hydroxymethyltransferase (A1WVG6; by sequence model)
- Halorubrum lacusprofundi (strain ATCC 49239 / DSM 5036 / JCM 8891 / ACAM 34): glyA, Serine hydroxymethyltransferase (B9LQJ1; by sequence model)
- Halothermothrix orenii (strain H 168 / OCM 544 / DSM 9562): glyA, Serine hydroxymethyltransferase (B8CYJ3; by sequence model)
- Helicobacter acinonychis (strain Sheeba): glyA, Serine hydroxymethyltransferase (Q17YS0; by sequence model)
- Helicobacter hepaticus (strain ATCC 51449 / 3B1): glyA, Serine hydroxymethyltransferase (Q7VFL1; by sequence model)
- Helicobacter pylori (strain ATCC 700392 / 26695) (Campylobacter pylori): glyA, Serine hydroxymethyltransferase (P56089; by sequence model)
- Helicobacter pylori (strain DSM 105292 / G27): glyA, Serine hydroxymethyltransferase (B5Z9V7; by sequence model)
- Helicobacter pylori (strain HPAG1): glyA, Serine hydroxymethyltransferase (Q1CUX5; by sequence model)
- Helicobacter pylori (strain J99 / ATCC 700824) (Campylobacter pylori J99): glyA, Serine hydroxymethyltransferase (Q9ZMP7; by sequence model)
- Helicobacter pylori (strain P12): glyA, Serine hydroxymethyltransferase (B6JPT2; by sequence model)
- Helicobacter pylori (strain Shi470): glyA, Serine hydroxymethyltransferase (B2US14; by sequence model)
- Heliobacterium modesticaldum (strain ATCC 51547 / Ice1): glyA, Serine hydroxymethyltransferase (B0TI64; by sequence model)
- Herminiimonas arsenicoxydans: glyA, Serine hydroxymethyltransferase (A4G7M4; by sequence model)
- Herpetosiphon aurantiacus (strain ATCC 23779 / DSM 785 / 114-95): glyA, Serine hydroxymethyltransferase (A9AYB7; by sequence model)
- Histophilus somni (strain 129Pt) (Haemophilus somnus): glyA, Serine hydroxymethyltransferase (Q0I555; by sequence model)
- Histophilus somni (strain 2336) (Haemophilus somnus): glyA, Serine hydroxymethyltransferase (B0UWS8; by sequence model)
- Hydrogenobacter thermophilus (strain DSM 6534 / IAM 12695 / TK-6): glyA, Serine hydroxymethyltransferase (D3DKC4)
- Hydrogenobaculum sp. (strain Y04AAS1): glyA, Serine hydroxymethyltransferase (B4U7S5; by sequence model)
- Hydrogenovibrio crunogenus (strain DSM 25203 / XCL-2) (Thiomicrospira crunogena): glyA, Serine hydroxymethyltransferase (Q31FS6; by sequence model)
- Hyphomicrobium methylovorum: glyA, Serine hydroxymethyltransferase (P34895; by sequence model)
- Hyphomonas neptunium (strain ATCC 15444): glyA, Serine hydroxymethyltransferase (Q0C0I5; by sequence model)
- Idiomarina loihiensis (strain ATCC BAA-735 / DSM 15497 / L2-TR): glyA, Serine hydroxymethyltransferase (Q5QXT4; by sequence model)
- Jannaschia sp. (strain CCS1): glyA, Serine hydroxymethyltransferase (Q28N04; by sequence model)
- Janthinobacterium sp. (strain Marseille) (Minibacterium massiliensis): glyA, Serine hydroxymethyltransferase (A6T0T6; by sequence model)
- Kineococcus radiotolerans (strain ATCC BAA-149 / DSM 14245 / SRS30216): glyA, Serine hydroxymethyltransferase (A6WF55; by sequence model)
- Klebsiella pneumoniae subsp. pneumoniae (strain ATCC 700721 / MGH 78578): glyA, Serine hydroxymethyltransferase (A6TCG5; by sequence model)
- Klebsiella variicola (strain 342) (Klebsiella pneumoniae): glyA, Serine hydroxymethyltransferase (B5XNI6; by sequence model)
- Kluyveromyces lactis (strain ATCC 8585 / CBS 2359 / DSM 70799 / NBRC 1267 / NRRL Y-1140 / WM37) (Yeast) (Candida sphaerica): SHM1, Serine hydroxymethyltransferase, mitochondrial (Q6CLQ5)
- Kocuria rhizophila (strain ATCC 9341 / DSM 348 / NBRC 103217 / DC2201): glyA, Serine hydroxymethyltransferase (B2GM31; by sequence model)
- Koribacter versatilis (strain Ellin345): glyA, Serine hydroxymethyltransferase (Q1IS84; by sequence model)
- Kosmotoga olearia (strain ATCC BAA-1733 / DSM 21960 / TBF 19.5.1): glyA, Serine hydroxymethyltransferase (C5CEA8; by sequence model)
- Lachnoclostridium phytofermentans (strain ATCC 700394 / DSM 18823 / ISDg) (Clostridium phytofermentans): glyA, Serine hydroxymethyltransferase (A9KSH6; by sequence model)
- Lacticaseibacillus casei (strain BL23) (Lactobacillus casei): glyA, Serine hydroxymethyltransferase (B3WDL0; by sequence model)
- Lacticaseibacillus paracasei (strain ATCC 334 / BCRC 17002 / CCUG 31169 / CIP 107868 / KCTC 3260 / NRRL B-441) (Lactobacillus paracasei): glyA, Serine hydroxymethyltransferase (Q03A26; by sequence model)
- Lactiplantibacillus plantarum (strain ATCC BAA-793 / NCIMB 8826 / WCFS1) (Lactobacillus plantarum): glyA, Serine hydroxymethyltransferase (Q88UT5; by sequence model)
- Lactobacillus acidophilus (strain ATCC 700396 / NCK56 / N2 / NCFM): glyA, Serine hydroxymethyltransferase (Q5FMC0; by sequence model)
- Lactobacillus gasseri (strain ATCC 33323 / DSM 20243 / BCRC 14619 / CIP 102991 / JCM 1131 / KCTC 3163 / NCIMB 11718 / NCTC 13722 / AM63): glyA, Serine hydroxymethyltransferase (Q046F8; by sequence model)
- Lactobacillus johnsonii (strain CNCM I-12250 / La1 / NCC 533): glyA, Serine hydroxymethyltransferase (Q74LC1; by sequence model)
- Lactococcus lactis subsp. cremoris (strain MG1363): glyA, Serine hydroxymethyltransferase (A2RIS0; by sequence model)
- Lactococcus lactis subsp. cremoris (strain SK11): glyA, Serine hydroxymethyltransferase (Q031D7; by sequence model)
- Lactococcus lactis subsp. lactis (strain IL1403) (Streptococcus lactis): glyA, Serine hydroxymethyltransferase (Q9CHW7; by sequence model)
- Latilactobacillus sakei subsp. sakei (strain 23K) (Lactobacillus sakei subsp. sakei): glyA, Serine hydroxymethyltransferase (Q38WJ7; by sequence model)
- Lawsonia intracellularis (strain PHE/MN1-00): glyA, Serine hydroxymethyltransferase (Q1MS11; by sequence model)
- Legionella pneumophila (strain Corby): glyA, Serine hydroxymethyltransferase (A5IGI2; by sequence model)
- Legionella pneumophila (strain Lens): glyA, Serine hydroxymethyltransferase (Q5WYH4; by sequence model)
- Legionella pneumophila (strain Paris): glyA, Serine hydroxymethyltransferase (Q5X722; by sequence model)
- Legionella pneumophila subsp. pneumophila (strain Philadelphia 1 / ATCC 33152 / DSM 7513): glyA, Serine hydroxymethyltransferase (Q5ZXK6; by sequence model)
- Leifsonia xyli subsp. xyli (strain CTCB07): glyA, Serine hydroxymethyltransferase (Q6ADF0; by sequence model)
- Leptospira biflexa serovar Patoc (strain Patoc 1 / ATCC 23582 / Paris): glyA, Serine hydroxymethyltransferase (B0SMI6; by sequence model)
- Leptospira biflexa serovar Patoc (strain Patoc 1 / Ames): glyA, Serine hydroxymethyltransferase (B0SEF8; by sequence model)
- Leptospira borgpetersenii serovar Hardjo-bovis (strain JB197): glyA, Serine hydroxymethyltransferase (Q04R46; by sequence model)
- Leptospira borgpetersenii serovar Hardjo-bovis (strain L550): glyA, Serine hydroxymethyltransferase (Q04ZF5; by sequence model)
- Leptospira interrogans serogroup Icterohaemorrhagiae serovar Lai (strain 56601): glyA, Serine hydroxymethyltransferase (Q8F6A0; by sequence model)
- Leptospira interrogans serogroup Icterohaemorrhagiae serovar copenhageni (strain Fiocruz L1-130): glyA, Serine hydroxymethyltransferase (Q72PY2; by sequence model)
- Leptothrix cholodnii (strain ATCC 51168 / LMG 8142 / SP-6) (Leptothrix discophora (strain SP-6)): glyA, Serine hydroxymethyltransferase (B1XYE7; by sequence model)
- Leuconostoc citreum (strain KM20): glyA, Serine hydroxymethyltransferase (B1MYF5; by sequence model)
- Leuconostoc mesenteroides subsp. mesenteroides (strain ATCC 8293 / DSM 20343 / BCRC 11652 / CCM 1803 / JCM 6124 / NCDO 523 / NBRC 100496 / NCIMB 8023 / NCTC 12954 / NRRL B-1118 / 37Y): glyA, Serine hydroxymethyltransferase (Q03Y25; by sequence model)
- Levilactobacillus brevis (strain ATCC 367 / BCRC 12310 / CIP 105137 / JCM 1170 / LMG 11437 / NCIMB 947 / NCTC 947) (Lactobacillus brevis): glyA, Serine hydroxymethyltransferase (Q03QY0; by sequence model)
- Ligilactobacillus salivarius (strain UCC118) (Lactobacillus salivarius): glyA, Serine hydroxymethyltransferase (Q1WTR3; by sequence model)
- Limosilactobacillus fermentum (strain NBRC 3956 / LMG 18251) (Lactobacillus fermentum): glyA, Serine hydroxymethyltransferase (B2GAT4; by sequence model)
- Limosilactobacillus reuteri (strain DSM 20016) (Lactobacillus reuteri): glyA, Serine hydroxymethyltransferase (A5VIP9; by sequence model)
- Limosilactobacillus reuteri subsp. reuteri (strain JCM 1112) (Lactobacillus reuteri): glyA, Serine hydroxymethyltransferase (B2G679; by sequence model)
- Listeria innocua serovar 6a (strain ATCC BAA-680 / CLIP 11262): glyA, Serine hydroxymethyltransferase (Q927V4; by sequence model)
- Listeria monocytogenes serotype 4a (strain HCC23): glyA, Serine hydroxymethyltransferase (B8DBH0; by sequence model)
- Listeria monocytogenes serotype 4b (strain CLIP80459): glyA, Serine hydroxymethyltransferase (C1KYV6; by sequence model)
- Listeria monocytogenes serotype 4b (strain F2365): glyA, Serine hydroxymethyltransferase (Q71WN9; by sequence model)
- Listeria monocytogenes serovar 1/2a (strain ATCC BAA-679 / EGD-e): glyA, Serine hydroxymethyltransferase (Q8Y4B2; by sequence model)
- Listeria welshimeri serovar 6b (strain ATCC 35897 / DSM 20650 / CCUG 15529 / CIP 8149 / NCTC 11857 / SLCC 5334 / V8): glyA, Serine hydroxymethyltransferase (A0ALM4; by sequence model)
- Lysinibacillus sphaericus (strain C3-41): glyA, Serine hydroxymethyltransferase (B1HM45; by sequence model)
- Macrococcoides caseolyticum (strain JCSC5402) (Macrococcus caseolyticus): glyA, Serine hydroxymethyltransferase (B9E8F5; by sequence model)
- Magnetococcus marinus (strain ATCC BAA-1437 / JCM 17883 / MC-1): glyA, Serine hydroxymethyltransferase (A0L403; by sequence model)
- Malacoplasma penetrans (strain HF-2) (Mycoplasma penetrans): glyA, Serine hydroxymethyltransferase (Q8EWD1; by sequence model)
- Mannheimia succiniciproducens (strain KCTC 0769BP / MBEL55E): glyA, Serine hydroxymethyltransferase (Q65T08; by sequence model)
- Maricaulis maris (strain MCS10) (Caulobacter maris): glyA, Serine hydroxymethyltransferase (Q0APF8; by sequence model)
- Marinobacter nauticus (strain ATCC 700491 / DSM 11845 / VT8) (Marinobacter aquaeolei): glyA, Serine hydroxymethyltransferase (A1TYW8; by sequence model)
- Marinomonas sp. (strain MWYL1): glyA, Serine hydroxymethyltransferase (A6VXM6; by sequence model)
- Mesomycoplasma hyopneumoniae (strain 232) (Mycoplasma hyopneumoniae): glyA, Probable serine hydroxymethyltransferase (Q601P7; by sequence model)
- Mesomycoplasma hyopneumoniae (strain 7448) (Mycoplasma hyopneumoniae): glyA, Probable serine hydroxymethyltransferase (Q4A8E1; by sequence model)
- Mesomycoplasma hyopneumoniae (strain J / ATCC 25934 / NCTC 10110) (Mycoplasma hyopneumoniae): glyA, Probable serine hydroxymethyltransferase (Q4AAB2; by sequence model)
- Mesoplasma florum (strain ATCC 33453 / NBRC 100688 / NCTC 11704 / L1) (Acholeplasma florum): glyA, Serine hydroxymethyltransferase (Q6F211; by sequence model)
- Mesorhizobium japonicum (strain LMG 29417 / CECT 9101 / MAFF 303099) (Mesorhizobium loti (strain MAFF 303099)): glyA1, Serine hydroxymethyltransferase 1 (Q983B6; by sequence model); glyA2, Serine hydroxymethyltransferase 2 (Q98A81; by sequence model)
- Metamycoplasma arthritidis (strain 158L3-1) (Mycoplasma arthritidis): glyA, Serine hydroxymethyltransferase (B3PN94; by sequence model)
- Methanocella arvoryzae (strain DSM 22066 / NBRC 105507 / MRE50): glyA, Serine hydroxymethyltransferase (Q0W3U6; by sequence model)
- Methanosarcina acetivorans (strain ATCC 35395 / DSM 2834 / JCM 12185 / C2A): glyA, Serine hydroxymethyltransferase (Q8TK94; by sequence model)
- Methanosarcina mazei (strain ATCC BAA-159 / DSM 3647 / Goe1 / Go1 / JCM 11833 / OCM 88) (Methanosarcina frisia): glyA, Serine hydroxymethyltransferase (Q8PZQ0; by sequence model)
- Methanosphaerula palustris (strain ATCC BAA-1556 / DSM 19958 / E1-9c): glyA, Serine hydroxymethyltransferase (B8GG35; by sequence model)
- Methanospirillum hungatei JF-1 (strain ATCC 27890 / DSM 864 / NBRC 100397 / JF-1): glyA, Serine hydroxymethyltransferase (Q2FLH5; by sequence model)
- Methanothrix thermoacetophila (strain DSM 6194 / JCM 14653 / NBRC 101360 / PT) (Methanosaeta thermophila): glyA, Serine hydroxymethyltransferase (A0B8J6; by sequence model)
- Methylobacillus flagellatus (strain ATCC 51484 / DSM 6875 / VKM B-1610 / KT): glyA, Serine hydroxymethyltransferase (Q1H003; by sequence model)
- Methylobacterium radiotolerans (strain ATCC 27329 / DSM 1819 / JCM 2831 / NBRC 15690 / NCIMB 10815 / 0-1): glyA, Serine hydroxymethyltransferase (B1LZ88; by sequence model)
- Methylobacterium sp. (strain 4-46): glyA, Serine hydroxymethyltransferase (B0UML5; by sequence model)
- Methylococcus capsulatus (strain ATCC 33009 / NCIMB 11132 / Bath): glyA, Serine hydroxymethyltransferase (Q607U4; by sequence model)
- Methylorubrum extorquens (strain ATCC 14718 / DSM 1338 / JCM 2805 / NCIMB 9133 / AM1) (Methylobacterium extorquens): glyA, Serine hydroxymethyltransferase (P50435; by sequence model)
- Methylorubrum extorquens (strain CM4 / NCIMB 13688) (Methylobacterium extorquens): glyA, Serine hydroxymethyltransferase (B7KVA7; by sequence model)
- Methylorubrum extorquens (strain PA1) (Methylobacterium extorquens): glyA, Serine hydroxymethyltransferase (A9VYW6; by sequence model)
- Methylorubrum populi (strain ATCC BAA-705 / NCIMB 13946 / BJ001) (Methylobacterium populi): glyA, Serine hydroxymethyltransferase (B1ZJN1; by sequence model)
- Microcystis aeruginosa (strain NIES-843 / IAM M-2473): glyA, Serine hydroxymethyltransferase (B0JPX8; by sequence model)
- Moorella thermoacetica (strain ATCC 39073 / JCM 9320): glyA, Serine hydroxymethyltransferase (Q2RFW7; by sequence model)
- Mus musculus (Mouse): Shmt1, Serine hydroxymethyltransferase, cytosolic (P50431; physiological direction left-to-right and right-to-left; by similarity); Shmt2, Serine hydroxymethyltransferase, mitochondrial (Q9CZN7; physiological direction right-to-left; by similarity)
- Mycobacterium avium (strain 104): glyA, Serine hydroxymethyltransferase (A0QC23; by sequence model)
- Mycobacterium bovis (strain ATCC BAA-935 / AF2122/97): glyA1, Serine hydroxymethyltransferase 1 (P59953; by sequence model); glyA2, Serine hydroxymethyltransferase 2 (Q7U2X3; by sequence model)
- Mycobacterium leprae (strain Br4923): glyA, Serine hydroxymethyltransferase (B8ZSH2; by sequence model)
- Mycobacterium leprae (strain TN): glyA, Serine hydroxymethyltransferase (Q9X794; by sequence model)
- Mycobacterium tuberculosis (strain CDC 1551 / Oshkosh): glyA2, Serine hydroxymethyltransferase 2 (P9WGI6; by sequence model); glyA1, Serine hydroxymethyltransferase 1 (P9WGI8; by sequence model)
- Mycolicibacterium paratuberculosis (strain ATCC BAA-968 / K-10) (Mycobacterium paratuberculosis): glyA, Serine hydroxymethyltransferase (Q73WG1; by sequence model)
- Mycolicibacterium smegmatis (strain ATCC 700084 / mc(2)155) (Mycobacterium smegmatis): glyA, Serine hydroxymethyltransferase (A0R2V7; by sequence model)
- Mycoplasma capricolum subsp. capricolum (strain California kid / ATCC 27343 / NCTC 10154): glyA, Serine hydroxymethyltransferase (Q2ST43; by sequence model)
- Mycoplasma mobile (strain ATCC 43663 / 163K / NCTC 11711) (Mesomycoplasma mobile): glyA, Serine hydroxymethyltransferase (Q6KHH3; by sequence model)
- Mycoplasma mycoides subsp. mycoides SC (strain CCUG 32753 / NCTC 10114 / PG1): glyA, Serine hydroxymethyltransferase (Q6MS85; by sequence model)
- Mycoplasmoides gallisepticum (strain R(low / passage 15 / clone 2)) (Mycoplasma gallisepticum): glyA, Serine hydroxymethyltransferase (Q7NBH8; by sequence model)
- Mycoplasmoides genitalium (strain ATCC 33530 / DSM 19775 / NCTC 10195 / G37) (Mycoplasma genitalium): glyA, Serine hydroxymethyltransferase (P47634; by sequence model)
- Mycoplasmoides pneumoniae (strain ATCC 29342 / M129 / Subtype 1) (Mycoplasma pneumoniae): glyA, Serine hydroxymethyltransferase (P78011; by sequence model)
- Mycoplasmopsis agalactiae (strain NCTC 10123 / CIP 59.7 / PG2) (Mycoplasma agalactiae): glyA, Serine hydroxymethyltransferase (A5IXK9; by sequence model)
- Mycoplasmopsis pulmonis (strain UAB CTIP) (Mycoplasma pulmonis): glyA, Serine hydroxymethyltransferase (Q98QM2; by sequence model)
- Mycoplasmopsis synoviae (strain 53) (Mycoplasma synoviae): glyA, Serine hydroxymethyltransferase (Q4A6A3; by sequence model)
- Myxococcus xanthus (strain DK1622): glyA, Serine hydroxymethyltransferase (Q1D345; by sequence model)
- Natranaerobius thermophilus (strain ATCC BAA-1301 / DSM 18059 / JW/NM-WN-LF): glyA, Serine hydroxymethyltransferase (B2A3H6; by sequence model)
- Natronomonas pharaonis (strain ATCC 35678 / DSM 2160 / CIP 103997 / JCM 8858 / NBRC 14720 / NCIMB 2260 / Gabara) (Halobacterium pharaonis): glyA, Serine hydroxymethyltransferase (Q3IRX5; by sequence model)
- Neisseria gonorrhoeae: glyA, Serine hydroxymethyltransferase (Q9XB01; by sequence model)
- Neisseria gonorrhoeae (strain ATCC 700825 / FA 1090): glyA, Serine hydroxymethyltransferase (Q5F8C0; by sequence model)
- Neisseria gonorrhoeae (strain NCCP11945): glyA, Serine hydroxymethyltransferase (B4RLC9; by sequence model)
- Neisseria meningitidis serogroup A / serotype 4A (strain DSM 15465 / Z2491): glyA, Serine hydroxymethyltransferase (Q9XAY7; by sequence model)
- Neisseria meningitidis serogroup B (strain ATCC BAA-335 / MC58): glyA, Serine hydroxymethyltransferase (P56990; by sequence model)
- Neisseria meningitidis serogroup C (strain 053442): glyA, Serine hydroxymethyltransferase (A9LYX4; by sequence model)
- Neisseria meningitidis serogroup C / serotype 2a (strain ATCC 700532 / DSM 15464 / FAM18): glyA, Serine hydroxymethyltransferase (Q9XAZ1; by sequence model)
- Neurospora crassa (strain ATCC 24698 / 74-OR23-1A / CBS 708.71 / DSM 1257 / FGSC 987): for, Serine hydroxymethyltransferase, cytosolic (P34898); cbs-2, Putative serine hydroxymethyltransferase, mitochondrial (Q7S5N8)
- Nitratidesulfovibrio vulgaris (strain ATCC 29579 / DSM 644 / CCUG 34227 / NCIMB 8303 / VKM B-1760 / Hildenborough) (Desulfovibrio vulgaris): glyA, Serine hydroxymethyltransferase (Q72CT0; by sequence model)
- Nitratidesulfovibrio vulgaris (strain DP4) (Desulfovibrio vulgaris): glyA, Serine hydroxymethyltransferase (A1VEK5; by sequence model)
- Nitratidesulfovibrio vulgaris (strain DSM 19637 / Miyazaki F) (Desulfovibrio vulgaris): glyA, Serine hydroxymethyltransferase (B8DJF7; by sequence model)
- Nitratiruptor sp. (strain SB155-2): glyA, Serine hydroxymethyltransferase (A6Q478; by sequence model)
- Nitrobacter hamburgensis (strain DSM 10229 / NCIMB 13809 / X14): glyA, Serine hydroxymethyltransferase (Q1QMB9; by sequence model)
- Nitrobacter winogradskyi (strain ATCC 25391 / DSM 10237 / CIP 104748 / NCIMB 11846 / Nb-255): glyA, Serine hydroxymethyltransferase (Q3SRV3; by sequence model)
- Nitrosococcus oceani (strain ATCC 19707 / BCRC 17464 / JCM 30415 / NCIMB 11848 / C-107): glyA, Serine hydroxymethyltransferase (Q3J9K8; by sequence model)
- Nitrosomonas europaea (strain ATCC 19718 / CIP 103999 / KCTC 2705 / NBRC 14298): glyA, Serine hydroxymethyltransferase (Q82UP9; by sequence model)
- Nitrosomonas eutropha (strain DSM 101675 / C91 / Nm57): glyA, Serine hydroxymethyltransferase (Q0AFT6; by sequence model)
- Nitrosospira multiformis (strain ATCC 25196 / NCIMB 11849 / C 71): glyA, Serine hydroxymethyltransferase (Q2YD58; by sequence model)
- Nocardia farcinica (strain IFM 10152): glyA, Serine hydroxymethyltransferase (Q5YQ76; by sequence model)
- Nostoc punctiforme (strain ATCC 29133 / PCC 73102): glyA, Serine hydroxymethyltransferase (B2J2A2; by sequence model)
- Nostoc sp. (strain PCC 7120 / SAG 25.82 / UTEX 2576): glyA, Serine hydroxymethyltransferase (Q8YMW8; by sequence model)
- Novosphingobium aromaticivorans (strain ATCC 700278 / DSM 12444 / CCUG 56034 / CIP 105152 / NBRC 16084 / F199): glyA, Serine hydroxymethyltransferase (Q2G646; by sequence model)
- Oceanobacillus iheyensis (strain DSM 14371 / CIP 107618 / JCM 11309 / KCTC 3954 / HTE831): glyA, Serine hydroxymethyltransferase (Q8EM73; by sequence model)
- Oenococcus oeni (strain ATCC BAA-331 / PSU-1): glyA, Serine hydroxymethyltransferase (Q04FR7; by sequence model)
- Oleidesulfovibrio alaskensis (strain ATCC BAA-1058 / DSM 17464 / G20) (Desulfovibrio alaskensis): glyA, Serine hydroxymethyltransferase (Q30YL7; by sequence model)
- Onion yellows phytoplasma (strain OY-M): glyA, Serine hydroxymethyltransferase (Q6YR37; by sequence model)
- Opitutus terrae (strain DSM 11246 / JCM 15787 / PB90-1): glyA, Serine hydroxymethyltransferase (B1ZZW8; by sequence model)
- Orientia tsutsugamushi (strain Boryong) (Rickettsia tsutsugamushi): glyA, Serine hydroxymethyltransferase (A5CCC4; by sequence model)
- Orientia tsutsugamushi (strain Ikeda) (Rickettsia tsutsugamushi): glyA, Serine hydroxymethyltransferase (B3CTZ1; by sequence model)
- Parabacteroides distasonis (strain ATCC 8503 / DSM 20701 / CIP 104284 / JCM 5825 / NCTC 11152): glyA, Serine hydroxymethyltransferase (A6LBG7; by sequence model)
- Paracidovorax citrulli (strain AAC00-1) (Acidovorax citrulli): glyA, Serine hydroxymethyltransferase (A1TRH1; by sequence model)
- Paracoccus denitrificans (strain Pd 1222): glyA, Serine hydroxymethyltransferase (A1B0I7; by sequence model)
- Paramagnetospirillum magneticum (strain ATCC 700264 / AMB-1) (Magnetospirillum magneticum): glyA, Serine hydroxymethyltransferase (Q2W4T2; by sequence model)
- Parasynechococcus marenigrum (strain WH8102): glyA, Serine hydroxymethyltransferase (Q7U9J7; by sequence model)
- Pasteurella multocida (strain Pm70): glyA, Serine hydroxymethyltransferase (P57830; by sequence model)
- Pectobacterium atrosepticum (strain SCRI 1043 / ATCC BAA-672) (Erwinia carotovora subsp. atroseptica): glyA2, Serine hydroxymethyltransferase 2 (Q6CZV5; by sequence model); glyA1, Serine hydroxymethyltransferase 1 (Q6D246; by sequence model)
- Pediococcus pentosaceus (strain ATCC 25745 / CCUG 21536 / LMG 10740 / 183-1w): glyA, Serine hydroxymethyltransferase (Q03EK4; by sequence model)
- Pelagibacter ubique (strain HTCC1062): glyA, Serine hydroxymethyltransferase (Q4FLT4; by sequence model)
- Pelobacter propionicus (strain DSM 2379 / NBRC 103807 / OttBd1): glyA, Serine hydroxymethyltransferase (A1APU0; by sequence model)
- Pelodictyon phaeoclathratiforme (strain DSM 5477 / BU-1): glyA, Serine hydroxymethyltransferase (B4SE31; by sequence model)
- Pelotomaculum thermopropionicum (strain DSM 13744 / JCM 10971 / SI): glyA, Serine hydroxymethyltransferase (A5CYB7; by sequence model)
- Persephonella marina (strain DSM 14350 / EX-H1): glyA, Serine hydroxymethyltransferase (C0QQE4; by sequence model)
- Petrotoga mobilis (strain DSM 10674 / SJ95): glyA, Serine hydroxymethyltransferase (A9BIK8; by sequence model)
- Phenylobacterium zucineum (strain HLK1): glyA, Serine hydroxymethyltransferase (B4RB35; by sequence model)
- Phocaeicola vulgatus (strain ATCC 8482 / DSM 1447 / JCM 5826 / CCUG 4940 / NBRC 14291 / NCTC 11154) (Bacteroides vulgatus): glyA, Serine hydroxymethyltransferase (A6L5K3; by sequence model)
- Photobacterium profundum (strain SS9): glyA2, Serine hydroxymethyltransferase 2 (Q6LHN7; by sequence model); glyA1, Serine hydroxymethyltransferase 1 (Q6LU17; by sequence model)
- Photorhabdus laumondii subsp. laumondii (strain DSM 15139 / CIP 105565 / TT01) (Photorhabdus luminescens subsp. laumondii): glyA, Serine hydroxymethyltransferase (Q7N216; by sequence model)
- Phytoplasma australiense: glyA, Serine hydroxymethyltransferase (B1V975; by sequence model)
- Phytoplasma mali (strain AT): glyA, Serine hydroxymethyltransferase (B3R0G5; by sequence model)
